# Temocapril Action Pathway (SMP0000733, PW000710)

Organism: Homo sapiens
Category: Metabolite Pathway / Drug Action

## Reactions and transport
1. Transport: Angiotensin-converting enzyme (ACE) => Angiotensin-converting enzyme (ACE)
2. Transport: Angiotensinogen (AGT) => Angiotensinogen (AGT)
3. Angiotensinogen (AGT) => Unknown + Angiotensin I; catalyst: Renin (REN); EC 3.4.23.15
4. Angiotensin I => Angiotensin II; catalyst: Angiotensin-converting enzyme (ACE)
5. Transport: Renin (REN) => Renin (REN)
6. Temocapril => Temocaprilat; spontaneous
7. Transport: Temocaprilat => Temocaprilat [Extracellular Space]

## Proteins
Angiotensinogen (AGT, P01019); Angiotensin-converting enzyme (ACE, P12821); Renin (REN, P00797)

## Metabolites
Angiotensin I; Angiotensin II; Temocapril; Temocaprilat

## Summary
Temocapril (trade name: Acecol) belongs to the class of drugs known as angiotensin-converting enzyme (ACE) inhibitors and is used primarily to lower high blood pressure (hypertension). This drug can also be used in the treatment of congestive heart failure and type II diabetes. Temocapril is a prodrug which, following oral administration, undergoes biotransformation in vivo into its active form temocaprilat via cleavage of its ester group by the liver. Angiotensin-converting enzyme (ACE) is a component of the body's renin–angiotensin–aldosterone system (RAAS) and cleaves inactive angiotensin I into the active vasoconstrictor angiotensin II. ACE (or kininase II) also degrades the potent vasodilator bradykinin. Consequently, ACE inhibitors decrease angiotensin II concentrations and increase bradykinin concentrations resulting in blood vessel dilation and thereby lowering blood pressure.

## References
PMID 16797382, PMID 1649623, PMID 10769174, PMID 10969042, PMID 6324167, PMID 3530608, PMID 6391881, PMID 6089875, PMID 2924688, PMID 1692023, PMID 29190205, PMID 23886814, PMID 24459521, PMID 19427492